SynGO synapse annotation of Rps15a
GO-CAM causal activity model. Organism: Mus musculus.
Rationale: 14/5/2018 Pim rule: NAS_CPLX_2 rationale: Polyribosomes are present in dendritic spines (PMID:12165474, electron microscopy). The ribosome is the central holoenzyme in the process of "translation (GO:0006412)". RS15A is a generally accepted constituent of the ribosome that together with other ribosomal subunits contributes to the intrinsic activity of the ribosomal complex.. No functions of RS15A are known independent from the ribosomal complex. Inference to term "translation (GO:0006412)" occurs_in "postsynapse (GO:0098794:)" is trivial. C_ref CC: PMID:12165474 (dendritic spine head) P_inf CC: SynGO ID #3208 P_inf CC additional: - Bayes et al.(2012), PMID:23071613, TableS1, prep:psd - Distler et al.(2014), PMID:25211037, Table S1, prep:synapse Complex membership: RS15A protein is a fixed member of the 40S ribosomal subunit complex. - Shown in crystal structure (PMID:28138070, see Fig.1, name: us8) - GO annotations to "structural constituent of ribosome (GO:0003735)" (ISO and IEA). Experimental description: "In-depth protein profiling of the postsynaptic density from mouse hippocampus using data-independent acquisition proteomics."

Annotated activities:
1. activity of Rps15a [author statement without traceable support: PMID 25211037]
   part of: translation at postsynapse [PMID 25211037]

Gene products: Rps15a